Organism: Escherichia coli O9:H4 (strain HS)

Sub-pathway: L-threonine from L-aspartate
Step 4 of 5: Homoserine kinase, gene thrB (EcHS_A0004), UniProt A7ZVW2, EC 2.7.1.39
  L-homoserine + ATP = O-phospho-L-homoserine + ADP + H(+) [RHEA:13985]
  Location: Cytoplasm
  Evidence for the pathway: by sequence model

Pathway: L-threonine biosynthesis (amino-acid biosynthesis) in Escherichia coli O9:H4 (strain HS).
